Relations between molecules in a Homo sapiens pathway from PathBank.
Pathway Commons derived these pairs by rule from the database's reactions. Any PMIDs belong to those reactions, and may not test the pair.

- Fosphenytoin is used to produce phenytoin.

Genes (0): 
Small molecules (2): Fosphenytoin; phenytoin

Pathway: Fosphenytoin (Antiarrhythmic) Metabolism Pathway